Organism: Bos taurus
Type: enzyme
General function: Replication, recombination and repair

## Associated metabolites
trans-Aconitic acid; Zinc

Protein: DDX41 protein (gene DDX41, UniProt A3KN07, BMDBP01665)